# Mitochondrial 3-oxoacyl-[acyl-carrier-protein] reductase
Organism: Homo sapiens
Complex Portal accession: CPX-949
Also called: KAR complex
Assembly: Heterotetramer

Catalyses the second step of the mitochondrial fatty acid synthesis (mtFAS) pathway, reducing 3-oxoacyl-[ACP] to (3R)-hydroxyacyl-[ACP] in a NADPH-dependent manner with no chain length preference, thereby participating in mitochondrial fatty acid biosynthesis. The.mtFAS pathway is essential for mammalian embryonic survival and provides the precursor of mitochondrially synthesized aloha-lipoic acid, a key cofactor for oxidative decarboxylation of alpha-keto acids and glycine within eukaryotic cells. Deficiency of mtFAS leads to respiratory chain defects and mitochondrial dysfunction.

Properties: The heterotetramer is a dimer of HSD17B8 and CBR4 dimers. Two subunits of HSD17B8 interact with each other through two alpha helices, A4 and A5, forming a four-helix bundle. At the interaction surface between HSD17B8 and CBR4, the corresponding B7 beta-strands from each subunit associate in an anti-parallel manner interacting through water-mediated H-bonds, forming an extended continuous beta-sheet. Two helices (A6) from both subunits are also packed against each other.CBR4 subunit is the catalytically active subunit of the complex whilst the HSD17B8 subunit works as a scaffold protein. NAD+ selectively þinds to the HSD17B8 subunits and NADP+ to CBR4 subunits.

Gene Ontology: 3-oxoacyl-[acyl-carrier-protein] reductase (NADPH) activity (GO:0004316); oxidoreductase complex (GO:1990204); fatty acid biosynthetic process (GO:0006633); mitochondrial matrix (GO:0005759)

Components:
1. NAD(1-) (CHEBI:57540)
2. NADP(3-) (CHEBI:58349)
3. CBR4 (3-oxoacyl-[acyl-carrier-protein] reductase, UniProt Q8N4T8), 2 copies
4. HSD17B8 ((3R)-3-hydroxyacyl-CoA dehydrogenase, UniProt Q92506), 2 copies

EC: 1.1.1.100
Rhea reactions: RHEA:17397
Reactome: R-HSA-8862181
PDB structures: 4cqm
hu.MAP: huMAP3_06905.1
Evidence: physical interaction evidence used in manual assertion (ECO:0000353); wwpdb:4cql
References: PMID 19571038, PMID 25203508